MNXR96085: Aspartate kinase

Reaction: 4-phospho-L-aspartate + ADP = L-aspartate + ATP
Mass and charge balanced.
EC numbers: 2.7.2.4 (aspartate kinase)

The same reaction in each source database:
- BiGG ASPK (Aspartate kinase): 4-Phospho-L-aspartate + ADP C10H12N5O10P2 = L-Aspartate + ATP C10H12N5O13P3
- BiGG ASPK_1 (Aspartate kinase): 4-Phospho-L-aspartate + ADP C10H12N5O10P2 = L-Aspartate + ATP C10H12N5O13P3
- KEGG R00480 (ATP:L-aspartate 4-phosphotransferase): ATP + L-Aspartate <=> ADP + 4-Phospho-L-aspartate
- MetaCyc ASPARTATEKIN-RXN: L-aspartate + ATP => L-aspartyl-4-phosphate + ADP
- Rhea 23776: L-aspartate + ATP = 4-phospho-L-aspartate + ADP
- SABIO-RK 912: ATP + L-Aspartate = ADP + 4-Phospho-L-aspartate
- ModelSEED rxn00337 (ATP:L-aspartate 4-phosphotransferase; AK; Aspartate kinase; Aspartokinase; R00480; aspartate kinase; aspartate kinase, irreversible; aspartatekinase; aspartic kinase; beta-aspartokinase): ATP + L-Aspartate = ADP + 4-Phospho-L-aspartate
- ModelSEED rxn27724 (Aspartate kinase; AK; ASPARTATEKIN-RXN.d; ATP:L-aspartate 4-phosphotransferase; Aspartokinase; aspartate kinase; aspartate kinase, irreversible; aspartatekinase; aspartic kinase; beta-aspartokinase): ATP + L-Aspartate = ADP + 4-Phospho-L-aspartate
- VMH ASPK: ATP + L-aspartate => ADP + 4-Phospho-L-aspartate
- VMH ASPKi: ATP + L-aspartate => ADP + 4-Phospho-L-aspartate
